Sodium-dependent neutral amino acid transporter SLC6A17 (gene SLC6A17, UniProt Q9H1V8, HMDBP09075, locus 1p13.3); also called Solute carrier family 6 member 17, Sodium-dependent neurotransmitter transporter NTT4

Organism: Homo sapiens
Location: Membrane; Multi-pass membrane protein
General function: Involved in neurotransmitter:sodium symporter activity
Specific function: Functions as a sodium-dependent vesicular transporter selective for proline, glycine, leucine and alanine. In contrast to other members of this neurotransmitter transporter family, does not appear to be chloride-dependent (By similarity).
Domains: SNF (PF00209)

Associated metabolites
Sodium

Gene Ontology
Biological process: glycine transport; alanine transport; proline transport; leucine transport
Cellular component: synaptic vesicle membrane; synaptic vesicle; cell junction; integral to plasma membrane
Component: cell part; integral to plasma membrane; integral to membrane; intrinsic to membrane; membrane part; membrane
Function: neurotransmitter:sodium symporter activity; neurotransmitter transporter activity; transmembrane transporter activity; transporter activity
Molecular function: neurotransmitter:sodium symporter activity
Process: neurotransmitter transport; transport; establishment of localization

References
PMID 16710414